A KEGG ortholog group

## Reactions catalysed
Choline + Oxygen <=> Betaine aldehyde + Hydrogen peroxide (R01022)
Betaine aldehyde + Oxygen + H2O <=> Betaine + Hydrogen peroxide (R08211)
Choline + 2 Oxygen + H2O <=> Betaine + 2 Hydrogen peroxide (R08212)

## Pathways
Glycine, serine and threonine metabolism (map00260)
One carbon pool by folate (map00670)
Metabolic pathways (map01100)

## Modules
Betaine biosynthesis, choline => betaine (M00555)

## Functional classification
Enzymes > 1. Oxidoreductases > 1.1  Acting on the CH-OH group of donors > 1.1.3  With oxygen as acceptor > 1.1.3.17  this ortholog

This ortholog is choline oxidase.
KEGG ortholog K17755
Symbol: codA
EC: 1.1.3.17

## Cross-references
GO: 0033713

## References
Rand T et al. Structural characterization and mapping of the covalently linked FAD cofactor in choline oxidase from Arthrobacter globiformis. Biochemistry 42:7188-94 (2003) doi:10.1021/bi0274266
Fan F et al. Cloning, sequence analysis, and purification of choline oxidase from Arthrobacter globiformis: a bacterial enzyme involved in osmotic stress tolerance. Arch Biochem Biophys 421:149-58 (2004) doi:10.1016/j.abb.2003.10.003
